nus1 (ZFIN:ZDB-GENE-040718-48)
Organism: Danio rerio
Type: Gene Ontology causal activity model

Annotated activities:
- nus1 acts causally upstream of or within sprouting angiogenesis [mutant phenotype: PMID 20813898]